Organism: Homo sapiens

Complexes listed under this subunit:
1. [this subunit] x2 [PDB; PDB:3eo0, PDB:4qgt, PDB:7lbl, PDB:4nhh, PDB:5vgp, PDB:4nhg]

Subunit: Q6PYX1